iE2348C_1286: Methylglyoxal Metabolism
Organism: Escherichia coli O127:H6 str. E2348/69
9 reactions and 8 genes.

1. Aminoacetone:oxygen oxidoreductase(deaminating)(flavin-containing) (AACTOOR), EC 1.4.3.4, 1.4.3.21, 1.4.3.6
   Aminoacetone + H2O + O2 → Hydrogen peroxide + Methylglyoxal + Ammonium  (cytosol)
   Rhea 28187, 28189; KEGG R02529; MetaNetX MNXR95149

2. Aldose reductase (methylglyoxal) (ALR2), EC 1.1.1.-
   H+ + Methylglyoxal + NADPH → Acetol cytosol + NADP+  (cytosol)
   Genes: E2348C_RS17715 or E2348C_RS01095 or E2348C_RS10190 or gpr
   Rhea 27986, 27988; KEGG R02528; MetaNetX MNXR95788

3. Glyoxalase III (GLYOX3), EC 4.2.1.130
   H2O + Methylglyoxal → H+ + D-Lactate  (cytosol)
   Rhea 27757, 27755; KEGG R09796; MetaNetX MNXR100354

4. D-Lactaldehyde:NAD+ 1-oxidoreductase (LALDO2x), EC 1.1.1.79, 1.1.1.78
   H+ + Methylglyoxal + NADH → D-Lactaldehyde + NAD+  (cytosol)
   Genes: gldA [E2348C_RS22875]
   Rhea 24531, 24529; KEGG R02527; MetaNetX MNXR101008

5. Lacaldehyde reductase (R-propane-1,2-diol forming) (LCARR), EC 1.1.1.77
   H+ + D-Lactaldehyde + NADH ⇌ (R)-Propane-1,2-diol + NAD+  (cytosol)
   Rhea 23872, 23874; KEGG R03080; MetaNetX MNXR95713

6. L-Lactaldehyde:NADP+ 1-oxidoreductase (LALDO3), EC 1.1.1.283, 1.2.1.49
   H+ + Methylglyoxal + NADPH → L-Lactaldehyde + NADP+  (cytosol)
   Rhea 21750, 21749; KEGG R02260; MetaNetX MNXR101010

7. Lactoylglutathione lyase (LGTHL), EC 4.4.1.5
   Reduced glutathione + Methylglyoxal → (R)-S-Lactoylglutathione  (cytosol)
   Genes: E2348C_RS09290
   Rhea 19071, 19072; KEGG R02530; MetaNetX MNXR100355

8. Hydroxyacylglutathione hydrolase (GLYOX), EC 3.1.2.6
   H2O + (R)-S-Lactoylglutathione → Reduced glutathione + H+ + D-Lactate  (cytosol)
   Genes: E2348C_RS01120
   Rhea 25246, 25247; KEGG R01736; MetaNetX MNXR100353

9. Methylglyoxal synthase (MGSA), EC 4.2.3.3
   Dihydroxyacetone phosphate → Methylglyoxal + Phosphate  (cytosol)
   Genes: E2348C_RS05040
   Rhea 17939, 17938; KEGG R01016; MetaNetX MNXR101551